Text mining of the figure suggests these Homo sapiens genes: NOTCH2, NOTCH4, NOTCH1, NOTCH3, HES1, HES4, HES2, HES6, HES7, HES5, HES3, RBPJ

Caption: Notch signaling pathway in zebrafish and mouse. Upon interaction between the Notch receptor and its ligands Jagged/Delta, and through several subsequent cleavage steps the NICD is released and translocates to the nucleus. In the nucleus, the NICD, together with Rbpj, activates the expression of the downstream genes Hes (mouse) and her (zebrafish). The Hes/Her proteins bind as homodimers to the promoter of proneural genes to inhibit neuronal fate. Additionally, the dimer can bind to its own promoter, resulting in a negative auto-regulation. bHLH, basic helix-loop-helix; Her, human epidermal growth factor receptor; Hes, Hairy/enhancer of split; NEXT, Notch extracellular truncation; NICD, Notch intracellular domain; Rbpj, Recombining binding protein suppressor of hairless.
Paper: Common and Distinct Features of Adult Neurogenesis and Regeneration in the Telencephalon of Zebrafish and Mammals. Nicolas Diotel, et al. Front Neurosci. 2020;14:568930. PMC7538694, FIGURE 5
Pathway figure: Notch signaling pathway in zebrafish and mouse
